disease resistance protein
KEGG ortholog K18877
Symbol: BS3

[Pathways]
- Plant-pathogen interaction (map04626)

[References]
- Romer P et al. Plant pathogen recognition mediated by promoter activation of the pepper Bs3 resistance gene. Science 318:645-8 (2007) PMID:17962564
